EC 1.1.1.14: L-iditol 2-dehydrogenase (BRENDA) (part 3 of 4)

Function:
- comprehensive evaluation of genomic features of distillery strains, overview. Naturally occurring diversity in the YRF1 gene copy number may promote genetic stability in the Saccharomyces bayanus group of distillery yeast strains; Saccharomyces bayanus, Saccharomyces paradoxus, Saccharomyces kudriavzevii, Saccharomyces cerevisiae [Deregowska 2015]
- metabolism (NAD-SDH is a key enzyme in sorbitol metabolism and plays an important role in regulating sink strength and determining the quality of apple fruit); Malus domestica [Wang 2009]
- metabolism (the zinc-finger protein ZAC1 is up-regulated under hypertonic stress and negatively regulates expression of SDH, allowing for accumulation of sorbitol as a compatible organic osmolyte); Mus musculus, Homo sapiens [Lanaspa 2009]
- physiological function (sorbitol dehydrogenase can convert sorbitol to fructose, which can then be metabolized via the glycolytic pathway in sperm to make ATP. Sorbitol can serve as an alternative energy source for sperm motility and protein tyrosine phosphorylation); Mus musculus [Cao 2009]

Expression:
- down-regulated (zinc-finger protein ZAC1 is up-regulated under hypertonic stress and negatively regulates expression of SDH); Mus musculus, Homo sapiens [Lanaspa 2009]

Localisation:
- SORD is associated with mitochondria and near the plasma membrane of the sperm flagellum, immunohistochemic analysis, overview; Mus musculus [Cao 2009]
- immunohistochemic analysis, overview; Malus domestica [Wang 2009]
- chloroplast; Malus domestica [Wang 2009]
- cytoplasm; Malus domestica [Wang 2009]
- membrane; Gluconobacter oxydans [Selvaraj 2016]
- membrane (bound); Gluconobacter oxydans, Homo sapiens, Rattus norvegicus, Ovis aries, Mammalia [Shinjoh 2002, Sugisawa 2002, El-Kabbani 2004]
- membrane (bound, 2 isozymes); Gluconobacter oxydans [Hoshino 2003]
- vacuole; Malus domestica [Wang 2009]

Source tissue:
- SDH expression analysis, overview; Mus musculus, Homo sapiens [Lanaspa 2009]
- enzyme expression and activity during apple fruit set and early development, mRNA and activity is present during the first 5 wees after bloom, important for carbohydrate metabolism, overview; Malus domestica [Nosarszewski 2004]
- enzyme expression and activity during apple fruit set and early development, mRNA and activityis present during the first 5 wees after bloom, important for carbohydrate metabolism, overview; Malus domestica [Nosarszewski 2004]
- molecular karyotyping reveals the diversity of chromosome patterns, four strains with the most accented genetic variabilities are selected and subjected to genome-wide array-based comparativ genomic hybridization (array-CGH) analysis. The differences in the gene copy number are found in five functional gene categories: (1) maltose metabolism and transport, (2) response to toxin, (3) siderophore transport, (4) cellular aldehyde metabolic process, and (5) L-iditol 2-dehydrogenase activity; Saccharomyces cerevisiae [Adamczyk 2016]
- sorbitol can substitute for glucose or fructose in capacitating media; Mus musculus [Cao 2009]
- the enzyme is ubiquitously expressed in both sink and source organs; Malus domestica [Wang 2009]
- the enzyme is ubiquitously expressed in both sink and source organs, immunohistochemic analysis, overview; Malus domestica [Wang 2009]
- brain; Rattus norvegicus, Mammalia [Rehg 1977, El-Kabbani 2004]
- cauda epididymidis; Mus musculus [Cao 2009]
- cell culture (electrophoretic karyotyping and array-based comparative genomic hybridization (array-CGH), comparison of four different species derived from the Saccharomyces sensu stricto complex of 22 distillery strains, overview. The genomic diversity is mainly revealed within subtelomeric regions and the losses and/or gains of fragments of chromosomes I, III, VI and IX are the most frequently observed. Statistically significant differences in the gene copy number are documented in six functional gene categories: 1. telomere maintenance via recombination, DNA helicase activity or DNA binding, 2. maltose metabolism process, glucose transmembrane transporter activity, 3. asparagine catabolism, cellular response to nitrogen starvation, localized in cell wall-bounded periplasmic space, 4. siderophore transport, 5. response to copper ion, cadmium ion binding and 6. L-iditol 2-dehydrogenase activity. Distillery yeasts are diploid. Gene ontology overrepresentation profiles are species-specific); Saccharomyces bayanus, Saccharomyces paradoxus, Saccharomyces kudriavzevii, Saccharomyces cerevisiae [Deregowska 2015]
- coagulating gland; Rattus norvegicus [Williams-Ashman 1957]
- endosperm (isoform Sdh1, specific for kernel and endosperm); Zea mays [de Sousa 2008]
- erythrocyte; Homo sapiens, Mammalia [El-Kabbani 2004, Landau 2010]
- fruit; Malus domestica, Pyrus pyrifolia [Yamaguchi 1994, Oura 2000, Nosarszewski 2004]
- fruit (expression is higher at the young and mature stage than at other stages); Fragaria x ananassa [Duangsrisai 2007]
- fruit (flesh and vascular tissue); Malus domestica [Wang 2009]
- fruit sorbitol dehydrogenase is active throughout development; Malus domestica [Nosarzewski 2007]
- hippocampus; Mus musculus [Lanaspa 2009]
- IMCD-3 cell (cell culture derived from the kidney inner medulla); Mus musculus [Lanaspa 2009]
- inner medullary collecting duct; Mus musculus, Homo sapiens [Lanaspa 2009]
- kernel (isoform Sdh1, specific for kernel and endosperm. Maximaml expression at both mRNA and enzyme activity level during early kernel development); Zea mays [de Sousa 2008]
- kidney (papilla, inner medulla, cortex); Mus musculus, Homo sapiens [Lanaspa 2009]
- leaf (expression in mature leaf is higher than in young and folded leaf); Fragaria x ananassa [Duangsrisai 2007]
- leaf (vascular tissue and mesophyll tissue of young and old leaves); Malus domestica [Wang 2009]
- lens; Bos taurus, Mammalia [Marini 1997, Marini 2000, El-Kabbani 2004, Marini 2005]
- liver; Rattus norvegicus, Ovis aries, Equus caballus, Homo sapiens, Mammalia, Gallus gallus [Leissing 1982, Leissing 1978, Smith 1962, Bailey 1981, Lindstad 1994, Lindstad 1995, Kvernmo 1996, Lindstad 1996, Boguslawski 1980, Darmanin 2003, El-Kabbani 2004, Karacaoglan 2005, Klimacek 2007, Krezel 2008]
- liver (commercial preparation); Ovis aries [Jeffery 1981, Myers 1973]
- mesocarp (tissue culture); Malus domestica [Negm 1979]
- prostate gland (ventral and dorsal); Rattus norvegicus [Williams-Ashman 1957]
- pulp enzyme activity is higher in seed than in cortex per mg and fresh weight. Isoforms SDH1 and SDH3 are expressed in both seed and cortex tissue, isoform SDH2 expression is limited to cortex; Malus domestica [Nosarzewski 2007]
- seed activity is higher than in cortex per mg and fresh weight, and contributes significantly to whole fruit activity during weeks 2-5 after bloom. Isoforms SDH1 and SDH3 are expressed in both seed and cortex tissue. Isoforms SDH6 and SDH9 are expressed in seed tissues only; Malus domestica [Nosarzewski 2007]
- seminal vesicle; Rattus norvegicus [Williams-Ashman 1957]
- serum; Mus musculus, Homo sapiens, Rattus norvegicus, Canis lupus familiaris [Dooley 1979, Gerlach 1974]
- shoot (shoot tip); Fragaria x ananassa [Duangsrisai 2007]
- sperm (SORD is present along the entire length of sperm flagellum, but does not show the same distribution pattern as alpha-tubulin. Sord mRNA and SORD protein expression is up-regulated during late spermiogenesis); Mus musculus [Cao 2009]
- spermatozoon; Cavia porcellus, Ovis aries [King 1959]

Variants:
- construction of disruption mutants of genes sldA or sldB, the mutants are inactive, the sldB mutation leads to a higher enzyme expression and accumulation of unprocessed SldA; Gluconobacter oxydans [Shinjoh 2002]
- construction of gene disruption mutants of genes sldA and sldB, the mutants are inactive, the sldB mutation leads to a higher enzyme expression and accumulation of unprocessed SldA, co-expression of sldB is required for enzyme activity in vivo; Gluconobacter oxydans [Hoshino 2003]
- in vitro bioreduction of 2-hydroxyacetophenone (2-HAP) is catalyzed by GoSCR coupled with glucose dehydrogenase (GDH) from Bacillus subtilis for cofactor regeneration. The two coexpressed enantiocomplementary carbonyl reductases, BDHA (2, 3-butanediol dehydrogenase from Bacillus subtilis) and GoSCR are used for asymmetric reduction of 2-hydroxyacetophenone (2-HAP) to (R)-1-phenyl-1,2-ethanediol ((R)-PED) or (S)-1-phenyl-1,2-ethanediol ((S)-PED) with excellent stereochemical selectivity, method optimization, overview. Products (R)-PED and (S)-PED are obtained with 99% yield, over 99% enantiomeric excess and 18.0 g/l/h volumetric productivity. The reaction is carried out in 5 ml sodium phosphate buffer (pH 7.0, 100 mM) at 30°C, containing 10 U/ml BDHA (cell free extract of Escherichia coli (BDHA)), 15 U/ml GoSCR (cell free extract of Escherichia coli (GoSCR)), 10 U/ml GDH (cell free extract of Escherichia coli (GDH)), 50-200 mM 2-HAP (with 10% DMSO as cosolvent), 60-250 mM D-glucose. Strong tolerance of BDHA and GoSCR against high substrate concentration; Gluconobacter oxydans [Cui 2017]
- substitution of the substrate-binding loop by the loop-region of the galactitol dehydrogenase from Rhodobacter sphaeroides (PDH-158). The substrate scope of this chimera basically represents the average of both wild-type enzymes, with an increase in thermal stability. The amino acid positions Q157 and N161 in the PDH-loop variant seem to have an essential role, variants containing mutations at these sites exhibit decreased enzyme activities. Variants containing mutations V97A or N99L do not lead to a significant activity loss; Deinococcus geothermalis [Wulf 2012]
- D364A (the mutant exhibits abolished energy efficiency compared to the wild type enzyme); Gluconobacter oxydans [Selvaraj 2016]
- D55N (mutation located at the NAD+ binding cleft, changes cofactor specificity frm NADH to NADPH); Deinococcus geothermalis [Wulf 2012]
- E154C (purified preparations of mutant contain 0.1-0.4 atoms of Zn2+ per subunit and exhibit a constant catalytic Zn2+ centre activity of 1.19 per s, mutant does not require exogenous Zn2+ for stability. Mutant retains less than 1% of wild-type catalytic efficiency and displays similar primary and solvent deuterium effects as wild-type); Candida sp. HA 167 [Klimacek 2007]
- H302A (the mutant exhibits abolished energy efficiency compared to the wild type enzyme); Gluconobacter oxydans [Selvaraj 2016]
- M366A (the mutant exhibits abolished energy efficiency compared to the wild type enzyme); Gluconobacter oxydans [Selvaraj 2016]
- Y110F (mutation in hydrogen onding network, complete loss of activity and destabilization of protein into tetramers, dimers and monomers compared to only tetramers for wild-type); Rattus norvegicus [Hellgren 2007]

Subunits:
- 3D-strcuture; Rattus norvegicus [El-Kabbani 2004]
- network of coupled hydrogen bonds holds up the protein interface and tetramer stability; Rattus norvegicus [Hellgren 2007]
- structure model; Ovis aries [El-Kabbani 2004]
- x * 26000, SDS-PAGE; Ovis aries, Equus caballus [Bailey 1981]
- x * 37000, about, recombinant enzyme, SDS-PAGE; Malus domestica [Nosarszewski 2004]
- x * 38800, calculated; Fragaria x ananassa [Duangsrisai 2007]
- x * 39000, SDS-PAGE; Mus musculus [Cao 2009]
- decamer (10 x 80000, SDS-PAGE); Gluconobacter oxydans [Sugisawa 2002]
- dimer (2 * 29000, SDS-PAGE); Cereibacter sphaeroides [Schauder 1995]
- dimer (2 * 32000, SDS-PAGE); Scheffersomyces stipitis [Rizzi 1989a]
- dimer (2 * 32300, SDS-PAGE); Pseudomonas sp. [Schneider 1991]
- dimer (plus tetramer and monomer, mutant 110F); Rattus norvegicus [Hellgren 2007]
- monomer (1 * 80000, SDS-PAGE); Gluconobacter oxydans [Hoshino 2003]
- monomer (plus tetramer and monomer, mutant 110F); Rattus norvegicus [Hellgren 2007]
- tetramer (4 * 26000, SDS-PAGE); Gluconobacter oxydans [Adachi 1999]
- tetramer (4 * 35000-40000, SDS-PAGE); Rattus norvegicus [Leissing 1982]
- tetramer (4 * 37000, about); Homo sapiens, Rattus norvegicus, Ovis aries, Mammalia [El-Kabbani 2004]
- tetramer (4 * 39000, SDS-PAGE); Bacillus subtilis, Bos taurus [Ng 1992, Marini 1997]
- tetramer (4 identical, catalytically active subunits, crystal structure); Homo sapiens [Pauly 2003]
- tetramer (MALDI-TOF, wild-type and part of mutant Y110F); Rattus norvegicus [Hellgren 2007]
- trimer (3 * 80000); Gluconobacter oxydans [Hoshino 2003]

Molecular weight:
- 106000 Da (gel filtration); Ovis aries [Bailey 1981]
- 110000 Da (gel filtration); Equus caballus [Bailey 1981]
- 115000 Da (ultracentrifugal analysis); Ovis aries [Smith 1962]
- 120000 Da (gel filtration); Malus domestica [Yamaguchi 1994]
- 140000 Da (gel filtration); Ovis aries [Jeffery 1981]
- 153000 Da (gel filtration); Bacillus subtilis [Ng 1992]
- 155000 Da (about); Homo sapiens, Rattus norvegicus, Ovis aries, Mammalia [El-Kabbani 2004]
- 156000 Da (gel filtration); Bos taurus [Marini 1997]
- 160000 Da (plus 80000, 40000 and 300000, mutant Y110F); Rattus norvegicus [Hellgren 2007]
- 26000 Da (4 * 26000, SDS-PAGE); Gluconobacter oxydans [Adachi 1999]
- 26000 Da (x * 26000, SDS-PAGE); Ovis aries, Equus caballus [Bailey 1981]
- 29000 Da (2 * 29000, SDS-PAGE); Cereibacter sphaeroides [Schauder 1995]
- 300000 Da (above 300000, wild-type and part of mutant Y110F); Rattus norvegicus [Hellgren 2007]
- 32000 Da (2 * 32000, SDS-PAGE); Scheffersomyces stipitis [Rizzi 1989a]
- 32300 Da (2 * 32300, SDS-PAGE); Pseudomonas sp. [Schneider 1991]
- 37000 Da (4 * 37000, about); Mammalia, Homo sapiens, Rattus norvegicus, Ovis aries [El-Kabbani 2004]
- 37000 Da (x * 37000, about, recombinant enzyme, SDS-PAGE); Malus domestica [Nosarszewski 2004]
- 38800 Da (x * 38800, calculated); Fragaria x ananassa [Duangsrisai 2007]
- 39000 Da (4 * 39000, SDS-PAGE); Bacillus subtilis, Bos taurus [Ng 1992, Marini 1997]
- 39000 Da (x * 39000, SDS-PAGE); Mus musculus [Cao 2009]
- 40000 Da (plus 80000, 160000 and 300000, mutant Y110F); Rattus norvegicus [Hellgren 2007]
- 53640 Da (calculated from amino acid sequence); Gluconobacter oxydans [Shibata 2000]
- 61000 Da (Stokes' radius, sedimentation coefficient); Cereibacter sphaeroides [Schauder 1995]
- 63000 Da (gel filtration); Scheffersomyces stipitis [Rizzi 1989a]
- 65800 Da (Stokes' radius, sedimentation coefficient); Pseudomonas sp. [Schneider 1991]
- 80000 Da (1 * 80000, SDS-PAGE); Gluconobacter oxydans [Hoshino 2003]
- 80000 Da (3 * 80000); Gluconobacter oxydans [Hoshino 2003]
- 80000 Da (plus 160000, 40000 and 300000, mutant Y110F); Rattus norvegicus [Hellgren 2007]
- 800000 Da (gel filtration); Gluconobacter oxydans [Sugisawa 2002]
- 95000 Da (gel filtration); Rattus norvegicus [Leissing 1982, Leissing 1978]
- 97000 Da (disc gel electrophoresis); Rattus norvegicus [Leissing 1982, Leissing 1978]

pH optimum:
- 10 (sorbitol oxidation); Ovis aries [Smith 1962]
- 10.1 (recombinant enzyme); Gluconobacter oxydans [Shibata 2000]
- 10.5 (sorbitol oxidation); Solanum lycopersicum [Ohta 2005]
- 11 (sorbitol oxidation); Pseudomonas sp., Cereibacter sphaeroides [Schneider 1991, Schauder 1995]
- 4.5 (native enzyme); Gluconobacter oxydans [Shibata 2000]
- 5.6 (D-fructose reduction); [Candida] boidinii [Vongsuvanlert 1988]
- 5.7-7 (D-fructose reduction); Malus domestica [Negm 1979]
- 5.9 (D-fructose reduction); Rattus norvegicus [Leissing 1982, Leissing 1978]
- 6; Gluconobacter oxydans [Sugisawa 2002]
- 6 (D-fructose reduction); Malus domestica, Gluconobacter oxydans [Yamaguchi 1994, Adachi 1999]
- 6 (assay at); Gluconobacter oxydans [Shinjoh 2002]
- 6 (reduction of 2-HAP); Gluconobacter oxydans [Cui 2017]
- 6-7.2 (D-fructose reduction); Cereibacter sphaeroides [Schauder 1995]
- 6.1 (D-fructose reduction); Rattus norvegicus [Gerlach 1974]
- 6.7 (D-fructose reduction); Pseudomonas sp. [Schneider 1991]
- 7 (D-fructose reduction); Ovis aries, Pyrus pyrifolia [Smith 1962, Oura 2000]
- 7 (assay at); Malus domestica [Nosarszewski 2004]
- 7.4 (D-fructose reduction); Ovis aries, Bos taurus [Lindstad 1995, Marini 1997]
- 7.4-8 (D-fructose reduction); Rattus norvegicus [Rehg 1977]
- 7.5 (fructose reduction); Solanum lycopersicum [Ohta 2005]
- 8.1-8.5 (sorbitol oxidation); Rattus norvegicus [Leissing 1982, Leissing 1978]
- 8.8 (D-fructose reduction); Equus caballus [Bailey 1981]
- 9 (sorbitol oxidation); Scheffersomyces stipitis, Bos taurus [Rizzi 1989a, Marini 1997]
- 9-10 (sorbitol oxidation); Malus domestica, Rattus norvegicus [Negm 1979, Rehg 1977]
- 9-10.5 (sorbitol oxidation); Gluconobacter oxydans [Adachi 1999]
- 9.5 (assay at); Homo sapiens [Landau 2010]
- 9.5 (sorbitol oxidation); [Candida] boidinii [Vongsuvanlert 1988]
- 9.5-10.5 (assay at); Gluconobacter sp. [Parmentier 2003]
- 9.6 (sorbitol oxidation); Equus caballus, Malus domestica [Bailey 1981, Yamaguchi 1994]
- 9.9 (assay at); Homo sapiens [Darmanin 2003]
- 9.9 (sorbitol oxidation); Ovis aries [Lindstad 1995]

pH range:
- broad pH spectrum in vivo; Gluconobacter oxydans [Hoshino 2003]
- 4.7-8 (at pH 4.7 and 8 about 50% of activity maximum, D-fructose reduction); Malus domestica [Negm 1979]
- 5-7 (30% of maximal activity at pH 5.0 and 60% of maximal activity at pH 7.0, fructose reduction); Malus domestica [Yamaguchi 1994]
- 5-7 (at pH 5.0 and pH 7.0 about 60% of maximal activity, fructose reduction); Rattus norvegicus [Leissing 1978]
- 5-7.5 (less than 20% of maximal activity below pH 5, less than 80% above pH 7.5, fructose reduction); Pyrus pyrifolia [Oura 2000]
- 6-7.2 (less than 50% of maximal activity above and below, sugar reduction); Cereibacter sphaeroides [Schauder 1995]
- 6-9 (at pH 6 about 70% of maximal activity, at pH 9 about 40%, fructose reduction); Rattus norvegicus [Rehg 1977]
- 7-10 (40% of maximal activity at 7 and 70% of maximal activity at 10, sorbitol oxidation); Scheffersomyces stipitis [Rizzi 1989a]
- 7.5-10 (at pH 7.5 about 70% of maximal activity, at pH 10 about 100%, sorbitol oxidation); Rattus norvegicus [Rehg 1977]
- 7.5-9 (less than 20% of maximal activity below pH 7.5, 100% at pH 9.0, sorbitol oxidation); Pyrus pyrifolia [Oura 2000]
- 7.5-9.5 (at pH 7.5 and pH 9.5 about 70% of maximal activity, sorbitol oxidation); Rattus norvegicus [Leissing 1978]
- 8-11 (at pH 8 and 11 about 50% of activity maximum, sorbitol oxidation); Malus domestica [Negm 1979]
- 9-10.5 (less than 70% of maximal activity above and below, sorbitol oxidation); Malus domestica [Yamaguchi 1994]
- 9.2-11.6 (less than 50% of maximal activity above and below, sorbitol oxidation); Cereibacter sphaeroides [Schauder 1995]

Temperature optimum:
- 20 °C (assay at); Homo sapiens [Darmanin 2003]
- 25 °C (assay at); Gluconobacter oxydans [Shinjoh 2002]
- 30 °C; Gluconobacter oxydans [Sugisawa 2002]
- 35 °C; Scheffersomyces stipitis [Rizzi 1989a]
- 37 °C; [Candida] boidinii [Vongsuvanlert 1988]
- 37 °C (assay at); Homo sapiens [Landau 2010]
- 40 °C (D-sorbitol oxidation); Gluconobacter sp. [Parmentier 2003]
- 45 °C; Deinococcus geothermalis [Wulf 2012]
- 45 °C (reduction of 2-HAP); Gluconobacter oxydans [Cui 2017]
- 50 °C (D-fructose reduction); Gluconobacter sp. [Parmentier 2003]
- 60 °C; Malus domestica [Negm 1979]

Temperature range:
- 15-50 °C (50% of maximal activity at 15°C, 40% of maximal activity at 50°C); Scheffersomyces stipitis [Rizzi 1989a]
- 30-50 °C (maximal activity at 30°C, 40% activity at 45°C, 30% activity at 50°C, no activity at 60°C); Gluconobacter oxydans [Sugisawa 2002]
- 35-65 °C (35°C: about 50% of activity maximum, 65°C: about 95% of activity maximum); Malus domestica [Negm 1979]

pI:
- 6.1 (calculated); Fragaria x ananassa [Duangsrisai 2007]
- Malus domestica isoelectric focusing, pI value isoform present in seed 4.2 Malus domestica isoelectric focusing, pI value isoform present in seed 4.8 Malus domestica isoelectric focusing, pI value isoform present in seed and cortex 5.5 Malus domestica isoelectric focusing, pI value isoform present in seed and cortex 6.3 Malus domestica isoelectric focusing, pI value isoform present in cortex 7.3 Malus domestica isoelectric focusing, pI value isoform present in cortex 8.3; Malus domestica [Nosarzewski 2007]

pH stability:
- 4.5 (at lower pH denaturation occurs); Malus domestica [Negm 1979]
- 4.5-11 (several days at 4°C); Gluconobacter oxydans [Adachi 1999]
- 5-9 (30 min at 30°C); Priestia megaterium [Takayuki 1999]
- 6 (loses zinc at lower pH); Homo sapiens [Maret 1996]
- 7 (purified recombinant His-tagged enzyme, more than 80% residual activity after 18 h at pH 7.0. The activity decreases significantly in acidic circumstances); Gluconobacter oxydans [Cui 2017]
- 7-8 (12 h at 4°C); [Candida] boidinii [Vongsuvanlert 1988]

References:
[Leissing 1982] Leissing, N.; McGuinness, E.T. Sorbitol dehydrogenase from rat liver (1982), Methods Enzymol., 89, 135-140.
[Jeffery 1981] Jeffery, J.; Cummins, L.; Carlquist, M.; Jörnvall, H. Properties of sorbitol dehydrogenase and characterization of a reactive cysteine residue reveal unexpected similarities to alcohol dehydrogenases (1981), Eur. J. Biochem., 120, 229-234.
[Negm 1979] Negm, F.B.; Loescher, W.H. Detection and characterization of sorbitol dehydrogenase from apple callus tissue (1979), Plant Physiol., 64, 69-73.
[Dooley 1979] Dooley, J.F.; Turnquist, L.J.; Racich, L. Kinetic determination of serum sorbitol dehydrogenase activity with a centrifugal analyzer (1979), Clin. Chem., 25, 2026-2029.
[Leissing 1978] Leissing, N.; Mc Guinness, E.T. Rapid affinity purification and properties of rat liver sorbitol dehydrogenase (1978), Biochim. Biophys. Acta, 524, 254-261.
[Gerlach 1974] Gerlach, U.; Hiby, W. Sorbit-Dehydrogenase (1974), Methods Enzym. Anal. , 3rd Ed. (Bergmeyer, H. U. , ed. ), 1, 601-606.
[Myers 1973] Myers, J.S.; Jakoby, W.B. Effect of polyhydric alcohols on kinetic parameters of enzymes (1973), Biochem. Biophys. Res. Commun., 51, 631-636.
[Rehg 1977] Rehg, J.E.; Torack, R.M. Partial purification and characterization of sorbitol dehydrogenase from rat brain (1977), J. Neurochem., 28, 655-660.
[Smith 1962] Smith, M.G. Polyol dehydrogenase (1962), Biochem. J., 83, 135-144.
[Williams-Ashman 1957] Williams-Ashman, H.G.; Banks, J.; Wolfson, S.K. Oxidation of polyhydric alcohols by the prostate gland and seminal vesicle (1957), Arch. Biochem. Biophys., 72, 485-494.
[King 1959] King, T.E.; Mann, T. Sorbitol metabolism in spermatozoa (1959), Proc. R. Soc. Lond. B Biol. Sci., 151, 226-243.
[Bailey 1981] Bailey, J.P.; Renz, C.; McGuinness, E.T. Sorbitol dehydrogenase from horse liver: Purification, characterization and comparative properties (1981), Comp. Biochem. Physiol. B, 69, 909-914.
[Rizzi 1989a] Rizzi, M.; Harwart, K.; Erlemann, P.; Bui-Thanh, N.A.; Dellweg, H. Purification and properties of the NAD+-xylitol-dehydrogenase from the yeast Pichia stipitis (1989), J. Ferment. Bioeng., 67, 20-24.
[Schneider 1991] Schneider, K.H.; Giffhorn, F. Sorbitol dehydrogenase from Pseudomonas sp.: Purification, characterization and application to quantitative determination of sorbitol (1991), Enzyme Microb. Technol., 13, 332-337.
[Ng 1992] Ng, K.; Ye, R.; Wu, X.C.; Wong, S.L. Sorbitol dehydrogenase from Bacillus subtilis, purification, characterization and gene cloning (1992), J. Biol. Chem., 267, 24989-24994.
[Yamaguchi 1994] Yamaguchi, H.; Kanayama, Y.; Yamaki, S. Purification and properties of NAD-dependent sorbitol dehydrogenase from apple fruit (1994), Plant Cell Physiol., 35, 887-892.
[Lindstad 1994] Lindstad, R.I.; Hermansen, L.F.; McKinley-McKee, J.S. Inhibition and activation studies on sheep liver sorbitol dehydrogenase (1994), Eur. J. Biochem., 221, 847-854.
[Schauder 1995] Schauder, S.; Schneider, K.H.; Giffhorn, F. Polyol metabolism of Rhodobacter sphaeroides: biochemical characterization of a short-chain sorbitol dehydrogenase (1995), Microbiology, 141, 1857-1863.
[Lindstad 1995] Lindstad, R.I.; McKinley-McKee, J.S. Effect of pH on sheep liver sorbitol dehydrogenase steady-state kinetics (1995), Eur. J. Biochem., 233, 891-898.
[Maret 1996] Maret, W. Human sorbitol dehydrogenase - a secondary alcohol dehydrogenase with distinct pathophysiological roles, pH dependent kinetic studies (1996), Adv. Exp. Med. Biol., , 383-393.
[Kvernmo 1996] Kvernmo, T.; Winberg, J.O.; McKinley-McKee, J.S. Reversible and irreversible inhibition of sheep liver sorbitol dehydrogenase with Cibaron Blue 3GA and Eriochrome Black T (1996), Int. J. Biochem. Cell Biol., 28, 303-309.
[Lindstad 1996] Lindstad, R.I.; McKinley-McKee, J.S. Reversible inhibition of sheep liver sorbitol dehydrogenase by thiol compounds (1996), Eur. J. Biochem., 241, 142-148.
[Marini 1997] Marini, I.; Bucchioni, L.; Borella, P.; Del Corso, A.; Mura, U. Sorbitol dehydrogenase from bovine lens: purification and properties (1997), Arch. Biochem. Biophys., 340, 383-391.
[Takayuki 1999] Takayuki, U. Purification and properties of NAD+-dependent sorbitol dehydrogenase from Bacillus fructosus (1999), Biosci. Biotechnol. Biochem., 63, 573-574.
[Adachi 1999] Adachi, O.; Toyama, H.; Theeragool, G.; Lotong, N.; Matsushita, K. Crystallization and properties of NAD-dependent D-sorbitol dehydrogenase from Gluconobacter suboxydans IFO 3257 (1999), Biosci. Biotechnol. Biochem., 63, 1589-1595.
[Marini 2000] Marini, I.; Moschini, R.; Del Corso, A.; Mura, U. Complete protection by alpha-crystallin of lens sorbitol dehydrogenase undergoing thermal stress (2000), J. Biol. Chem., 275, 32559-32565.
[Oura 2000] Oura, Y.; Yamada, K.; Shiratake, K.; Yamaki, S. Purification and characterization of NAD+-dependent sorbitol dehydrogenase from Japanese pear fruit (2000), Phytochemistry, 54, 567-572.
[Boguslawski 1980] Boguslawski, G.; Bertch, S.W. A method for the assay of glucose isomerase activity in complex fermentation mixtures (1980), J. Appl. Biochem., 2, 367-372.
[Vongsuvanlert 1988] Vongsuvanlert, V.; Tani, Y. Characterization of D-sorbitol dehydrogenase involved in D-sorbitol production of a methanol yeast, Candida boidinii (Kloeckera sp.) No. 2201 (1988), Agric. Biol. Chem., 52, 419-426.
[Darmanin 2003] Darmanin, C.; Iwata, T.; Carper, D.A.; Sparrow, L.G.; Chung, R.P.; El-Kabbani, O. Expression, purification and preliminary crystallographic analysis of human sorbitol dehydrogenase (2003), Acta Crystallogr. Sect. D, 59, 558-560.
[Hoshino 2003] Hoshino, T.; Sugisawa, T.; Shinjoh, M.; Tomiyama, N.; Miyazaki, T. Membrane-bound D-sorbitol dehydrogenase of Gluconobacter suboxydans IFO 3255 - enzymatic and genetic characterization (2003), Biochim. Biophys. Acta, 1647, 278-288.
[Shinjoh 2002] Shinjoh, M.; Tomiyama, N.; Miyazaki, T.; Hoshino, T. Main polyol dehydrogenase of Gluconobacter suboxydans IFO 3255, membrane-bound D-sorbitol dehydrogenase, that needs product of upstream gene, sldB, for activity (2002), Biosci. Biotechnol. Biochem., 66, 2314-2322.
[Sugisawa 2002] Sugisawa, T.; Hoshino, T. Purification and properties of membrane-bound D-sorbitol dehydrogenase from Gluconobacter suboxydans IFO 3255 (2002), Biosci. Biotechnol. Biochem., 66, 57-64.
[El-Kabbani 2004] El-Kabbani, O.; Darmanin, C.; Chung, R.P. Sorbitol dehydrogenase: structure, function and ligand design (2004), Curr. Med. Chem., 11, 465-476.
[Parmentier 2003] Parmentier, S.; Arnaut, F.; Vandamme, E.J. Gluconobacter NAD-dependent polyol dehydrogenase catalyzed production of D-sorbitol and D-mannitol with coenzyme regeneration (2003), Meded. - Fac. Landbouwkd. Toegepaste Biol. Wet., 68, 215-218.
[Nosarszewski 2004] Nosarszewski, M.; Clements, A.M.; Downie, A.B.; Archbold, D.D. Sorbitol dehydrogenase expression and activity during apple fruit set and early development (2004), Physiol. Plant., 121, 391-398.
[Pauly 2003] Pauly, T.A.; Ekstrom, J.L.; Beebe, D.A.; Chrunyk, B.; Cunningham, D.; Griffor, M.; Kamath, A.; Lee, S.E.; Madura, R.; McGuire, D.; Subashi, T.; Wasilko, D.; Watts, P.; Mylari, B.L.; Oates, P.J.; Adams, P.D.; Rath, V.L. X-ray crystallographic and kinetic studies of human sorbitol dehydrogenase (2003), Structure, 11, 1071-1085.
[Marini 2005] Marini, I.; Moschini, R.; Del Corso, A.; Mura, U. alpha-Crystallin: an ATP-independent complete molecular chaperone toward sorbitol dehydrogenase (2005), Cell. Mol. Life Sci., 62, 599-605.
[Karacaoglan 2005] Karacaoglan, V.; Ozer, I. Steady-state kinetic properties of sorbitol dehydrogenase from chicken liver (2005), Comp. Biochem. Physiol. B Biochem. Mol. Biol., 140, 309-312.
[Ohta 2005] Ohta, K.; Moriguchi, R.; Kanahama, K.; Yamaki, S.; Kanayama, Y. Molecular evidence of sorbitol dehydrogenase in tomato, a non-Rosaceae plant (2005), Phytochemistry, 66, 2822-2828.
[Shibata 2000] Shibata, T.; Ichikawa, C.; Matsuura, M.; Takata, Y.; Noguchi, Y.; Saito, Y.; Yamashita, M. Cloning of a gene for D-sorbitol dehydrogenase from Gluconobacter oxydans G624 and expression of the gene in Pseudomonas putida IFO3738 (2000), J. Biosci. Bioeng., 89, 463-468.
[Klimacek 2007] Klimacek, M.; Hellmer, H.; Nidetzky, B. Catalytic mechanism of Zn2+-dependent polyol dehydrogenases: kinetic comparison of sheep liver sorbitol dehydrogenase with wild-type and Glu154-Cys forms of yeast xylitol dehydrogenase (2007), Biochem. J., 404, 421-429.
[Hellgren 2007] Hellgren, M.; Kaiser, C.; de Haij, S.; Norberg, A.; Hoeoeg, J.O. A hydrogen-bonding network in mammalian sorbitol dehydrogenase stabilizes the tetrameric state and is essential for the catalytic power (2007), Cell. Mol. Life Sci., 64, 3129-3138.
[Krezel 2008] Krezel, A.; Maret, W. Thionein/metallothionein control Zn(II) availability and the activity of enzymes (2008), J. Biol. Inorg. Chem., 13, 401-409.
[Nosarzewski 2007] Nosarzewski, M.; Archbold, D.D. Tissue-specific expression of SORBITOL DEHYDROGENASE in apple fruit during early development (2007), J. Exp. Bot., 58, 1863-1872.
[Duangsrisai 2007] Duangsrisai, S.; Yamada, K.; Bantog, N.A.; Shiratake, K.; Kanayama, Y.; Yamaki, S. Presence and expression of NAD+-dependent sorbitol dehydrogenase and sorbitol-6-phosphate dehydrogenase genes in strawberry (2007), J. Hortic. Sci. Biotechnol., 82, 191-198.
[de Sousa 2008] de Sousa, S.M.; Paniago, M.D.; Arruda, P.; Yunes, J.A. Sugar levels modulate sorbitol dehydrogenase expression in maize (2008), Plant Mol. Biol., 68, 203-213.
[Cao 2009] Cao, W.; Aghajanian, H.; Haig-Ladewig, L.; Gerton, G. Sorbitol can fuel mouse sperm motility and protein tyrosine phosphorylation via sorbitol dehydrogenase (2009), Biol. Reprod., 80, 124-133.
[Lanaspa 2009] Lanaspa, M.A.; Andres-Hernando, A.; Rivard, C.J.; Dai, Y.; Li, N.; Berl, T. ZAC1 is up-regulated by hypertonicity and decreases sorbitol dehydrogenase expression, allowing accumulation of sorbitol in kidney cells (2009), J. Biol. Chem., 284, 19974-19981.
[Wang 2009] Wang, X.L.; Xu, Y.H.; Peng, C.C.; Fan, R.C.; Gao, X.Q. Ubiquitous distribution and different subcellular localization of sorbitol dehydrogenase in fruit and leaf of apple (2009), J. Exp. Bot., 60, 1025-1034.
[Landau 2010] Landau, Z.; Novotny, M.J.; Preston, G.M.; Wright, K.; Freeman, T.; Dai, H.; Thompson, J.; Oates, P.J.; Calle, R.A. Pharmacokinetics, pharmacodynamics, tolerability, and safety of a novel sorbitol dehydrogenase inhibitor in healthy participants (2010), J. Clin. Pharmacol., 50, 521-530.
[Wulf 2012] Wulf, H.; Mallin, H.; Bornscheuer, U. Protein engineering of a thermostable polyol dehydrogenase (2012), Enzyme Microb. Technol., 51, 217-224.
[Selvaraj 2016] Selvaraj, C.; Krishnasamy, G.; Jagtap, S.; Patel, S.; Dhiman, S.; Kim, T.; Singh, S.; Lee, J. Structural insights into the binding mode of D-sorbitol with sorbitol dehydrogenase using QM-polarized ligand docking and molecular dynamics simulations (2016), Biochem. Eng. J., 114, 244-256.
[Adamczyk 2016] Adamczyk, J.; Deregowska, A.; Skoneczny, M.; Skoneczna, A.; Natkanska, U.; Kwiatkowska, A.; Rawska, E.; Potocki, L.; Kuna, E.; Panek, A.; Lewinska, A.; Wnuk, M. Copy number variations of genes involved in stress responses reflect the redox state and DNA damage in brewing yeasts (2016), Cell Stress Chaperones, 21, 849-864.
[Deregowska 2015] Deregowska, A.; Skoneczny, M.; Adamczyk, J.; Kwiatkowska, A.; Rawska, E.; Skoneczna, A.; Lewinska, A.; Wnuk, M. Genome-wide array-CGH analysis reveals YRF1 gene copy number variation that modulates genetic stability in distillery yeasts (2015), Oncotarget, 6, 30650-30663.
[Cui 2017] Cui, Z.; Zhang, J.; Fan, X.; Zheng, G.; Chang, H.; Wei, W. Highly efficient bioreduction of 2-hydroxyacetophenone to (S)- and (R)-1-phenyl-1,2-ethanediol by two substrate tolerance carbonyl reductases with cofactor regeneration (2017), J. Biotechnol., 243, 1-9 .